SynGO synapse annotation of Slc16a7
GO-CAM causal activity model. Organism: Rattus norvegicus.
Rationale: The study documents the localization of MCT2 at a variety of glutamatergic synapses using immunogold localization electron microscopy. MCT2 is detected at Schaffer collateral/commissural fibre synapses in CA1, recurrent collateral/commissural fibre synapses in CA3, cerebellar parallel fibre/Purkinje cell synapses (mouse), and to a lesser extent mossy fibre synapses. It is absent from symmetric synapses. 11/12/2017 Pim - Based on the known transmembrane topology of the protein, the "integral component of ... membrane" term was chosen.. Experimental description: ... it is demonstrated that MCT2 is present at postsynaptic density of asymmetric synapses, in the stratum radiatum of both rat hippocampal CA1 and CA3 regions, as well as at parallel fibre-Purkinje cell synapses in mouse cerebellum (Abstract, p. 361).
Gene products: Slc16a7

Annotated activities:
1. activity of Slc16a7 [electron microscopy, immunodetection assay: PMID 15749979]
   occurs in: postsynaptic density membrane (part of glutamatergic synapse (part of hippocampal formation)) [PMID 15749979]
2. activity of Slc16a7 [electron microscopy, immunodetection assay: PMID 15749979]
   occurs in: postsynaptic density membrane (part of Schaffer collateral - CA1 synapse) [PMID 15749979]
3. activity of Slc16a7 [electron microscopy, immunodetection assay: PMID 15749979]
   occurs in: postsynaptic density membrane (part of hippocampal mossy fiber to CA3 synapse) [PMID 15749979]
4. activity of Slc16a7 [electron microscopy, immunodetection assay: PMID 15749979]
   occurs in: postsynaptic density membrane (part of parallel fiber to Purkinje cell synapse) [PMID 15749979]